Transcription factor: ZBTB5 (zinc finger and BTB domain containing 5)
Species: Homo sapiens
Database: TRRUST v2
Content: regulatory links found by sentence-based text mining and checked by hand

Repressed targets (1):
- CDKN1A (cyclin dependent kinase inhibitor 1A): PMID 19491398
